# CCL4L2
Organism: Homo sapiens

Receptors in cell-cell communication lists:
ACKR2 (Atypical chemokine receptor 2): listed by NicheNet v2, OmniPath ligrecextra; PMID 29637711, 22633458
CCR8 (C-C chemokine receptor type 8): listed by NicheNet v2, OmniPath ligrecextra; stimulation; PMID 9521068
CCR1 (C-C chemokine receptor type 1): listed by NicheNet v2
CCR5 (C-C chemokine receptor type 5): listed by NicheNet v2